Organism: Helicobacter pylori (strain 52)

Member: Cbb3-type cytochrome c oxidase subunit CcoP, gene ccoP (HPKB_0155), UniProt D0K261
  Cofactors: heme c
  Location: Cell inner membrane; Multi-pass membrane protein
  Function: C-type cytochrome. Part of the cbb3-type cytochrome c oxidase complex. CcoP subunit is required for transferring electrons from donor cytochrome c via its heme groups to CcoO subunit. From there, electrons are shuttled to the catalytic binuclear center of CcoN subunit where oxygen reduction takes place. The complex also functions as a proton pump (By similarity).
  Evidence for the pathway: by similarity

Pathway: oxidative phosphorylation (energy metabolism) in Helicobacter pylori (strain 52).
